# polysaccharide biosynthesis protein PslK
KEGG ortholog K21004
Symbol: pslK

Pathways
* Biofilm formation - Pseudomonas aeruginosa (map02025)

Genes in model organisms
* Pseudomonas aeruginosa PAO1: pslK

Cross-references
* COG: COG0728

References
* Jackson KD et al. Identification of psl, a locus encoding a potential exopolysaccharide that is essential for Pseudomonas aeruginosa PAO1 biofilm formation. J Bacteriol 186:4466-75 (2004) PMID:15231778
